Organism: Homo sapiens
Source: Surfaceome, subclasses

Members (4):
1. SCN1B, SCN2B, SCN3B, SCN4B

Category: AuxillaryTransportUnit;SodiumChannelBeta